Reaction: Acetyl-CoA + N-Ethylsisomicin <-> Coenzyme A + N3'-Acetylethylsisomicin (SABIO-RK)

Escherichia coli: gentamicin 3'-N-acetyltransferase (EC 2.3.1.60). Source: Substrate specificity and structure-activity relationships of gentamicin acetyltransferase I. The dependence of antibiotic resistance (PMID 681328).
  - Acetyl-CoA + N-Ethylsisomicin => N3'-Acetylethylsisomicin + Coenzyme A; rate law Michaelis-Menten; pH 7.8, 25 °C; Km(N-Ethylsisomicin) 7.4e-07 ± 4e-08 M, Vmax 1.667e-05 ± 3.333e-07 katal g^-1, kcat/Km(N-Ethylsisomicin) 1.2e+06 ± 1e+05 M^-1 s^-1, concentration(Acetyl-CoA) 6e-05 M